A biosynthetic gene cluster
Organism: Streptomyces violaceusniger (NCBI taxon 68280)
Biosynthetic class: NRPS, Type I; PKS
Locus: DQ885223.1
Annotation: completeness unknown, quality questionable.

Genes, in cluster order
- merP (ABJ97436.1; 1605 aa, + strand): MerP. predicted role: biosynthetic; domain order Condensation_LCL - AMP-binding - PCP - Condensation_LCL
- merA (ABJ97437.1; 5721 aa, + strand): MerA. predicted role: biosynthetic; domain order PKS_KS(Hybrid-KS) - PKS_AT - ACP - PKS_KS(Modular-KS) - PKS_AT - PKS_KR - PKS_PP - PKS_KS(Modular-KS) - PKS_AT - PKS_DH - PKS_KR - PKS_PP - PKS_KS(Modular-KS) - PKS_AT - PKS_KR - PKS_PP - PKS_Docking_Cterm
- merB (ABJ97438.1; 7178 aa, + strand): MerB. predicted role: biosynthetic; domain order PKS_Docking_Nterm - PKS_KS(Modular-KS) - PKS_AT - PKS_DH - PKS_KR - PKS_PP - PKS_KS(Modular-KS) - PKS_AT - PKS_KR - PKS_PP - PKS_KS(Modular-KS) - PKS_AT - PKS_DH - PKS_ER - PKS_KR - ACP - PKS_KS(Modular-KS) - PKS_AT - PKS_DH - PKS_KR - PKS_PP - PKS_Docking_Cterm
- merC (ABJ97439.1; 11604 aa, + strand): MerC. predicted role: biosynthetic; domain order PKS_Docking_Nterm - PKS_KS(Modular-KS) - PKS_AT - PKS_KR - PKS_PP - PKS_KS(Modular-KS) - PKS_AT - PKS_KR - PKS_PP - PKS_KS(Modular-KS) - PKS_AT - PKS_KR - PKS_PP - PKS_KS(Modular-KS) - PKS_AT - PKS_KR - ACP - PKS_KS(Modular-KS) - PKS_AT - PKS_KR - ACP - PKS_KS(Modular-KS) - PKS_AT - PKS_DH - PKS_ER - PKS_KR - PKS_PP - PKS_KS(Modular-KS) - PKS_AT - PKS_DH - PKS_KR - PKS_PP
- merD (ABJ97440.1; 321 aa, + strand): MerD. predicted role: biosynthetic, additional; domains p450

References: PMID 17159202

This cluster makes meridamycin (MIBiG BGC0001012).

Compounds
- meridamycin: C45H75NO12, 821.5289 Da; SMILES CC\C1=C/C[C@H](OC(=O)C2CCCCN2C(=O)C(=O)[C@]2(O)O[C@@H](CC[C@H]2C)C[C@H](O)[C@H](C)[C@@H](O)C[C@@H](O)C[C@H](O)\C(C)=C/[C@@H](C)CC(C)[C@@H]1O)C(\C)=C\[C@@H](C)[C@@H](C)O